PARG (Homo sapiens): relations recorded in HumanCyc
Pathway Commons derived these pairs by rule from the database's reactions. Any PMIDs belong to those reactions, and may not test the pair.

PARG catalyses a step that precedes the step catalysed by ADPRM; NUDT5 [PMID 27257257]; NUDT9; TRPM2.
PARG controls production of ADP-D-ribose(2-).